smpd2a (ZFIN:ZDB-GENE-051014-1)
GO-CAM causal activity model. Organism: Danio rerio.

Annotated activities:
- smpd2a acts causally upstream of or within sphingomyelin metabolic process [mutant phenotype: PMID 18678863]
- smpd2a acts causally upstream of or within cellular response to xenobiotic stimulus [mutant phenotype: PMID 15741222]
- smpd2a acts causally upstream of or within sphingolipid mediated signaling pathway [direct assay: PMID 25168245]
- smpd2a acts causally upstream of or within ceramide biosynthetic process [mutant phenotype: PMID 18678863]
- smpd2a acts causally upstream of or within MAPK cascade [direct assay: PMID 25168245]
- smpd2a acts causally upstream of or within cellular response to temperature stimulus [direct assay: PMID 25168245]
- smpd2a has sphingomyelin phosphodiesterase activity [direct assay: PMID 18678863]
Other statements:
- smpd2a (located in Golgi apparatus) [direct assay: PMID 18678863]